Notch signaling pathway in the target list of hsa-miR-181a-5p based on miRTarBase 4.0.Notes: hsa-miR-181a-5p can regulate the function of the Notch signaling pathway
Hsa-microRNA-181a is a regulator of a number of cancer genes and a biomarker for endometrial carcinoma in patients: a bioinformatic and clinical study and the therapeutic implication. Shuming He, et al. Drug Des Devel Ther. 2015;9:1103-1175. PMC4342183, F7

Notch signaling pathway in the target list of hsa-miR-181a-5p based on miRTarBase 4.0.Notes: hsa-miR-181a-5p can regulate the function of the Notch signaling pathway. Notch signaling is an evolutionarily conserved pathway in multicellular organisms that regulates cell fate determination during development and maintains adult tissue homeostasis. In mammalian signal-sending cells, members of the Delta-like (DLL1, DLL3 & DLL4) and the Jagged (JAG1 & JAG2) families serve as ligands for Notch signaling receptors. Upon ligand binding, the NECD is cleaved away (S2 cleavage) from the TM-NICD domain by TACE (TNF-α ADAM metalloprotease converting enzyme). The NECD remains bound to the ligand, and this complex undergoes endocytosis/recycling within the signal-sending cell in a manner dependent on ubiquitination by Mib. In the signal-receiving cell, γ-secretase (also involved in Alzheimer’s disease) releases the NICD from the TM (S3 cleavage), which allows for nuclear translocation where it associates with the CSL (CBF1/Su(H)/Lag-1) transcription factor complex, resulting in subsequent activation of the canonical Notch target genes, including Myc, p21, and the HES-family members. Abnormal expression of Notch and related proteins has been observed in EC, and the Notch signaling pathway may play a role in the development, growth, and metastasis of EC.– Targets of hsa-miR-181a-5p are marked with a red star.Abbreviations: EC, endometrial cancer; TNF, tumor necrosis factor.

Text mining of the figure suggests these Homo sapiens genes: NUMB, HES1, HES5, NCSTN
